# Rv1287 regulon

Organism: Mycobacterium tuberculosis H37Rv
Source: Abasy Atlas

Activated targets (1):
- cysD, sulfate adenylyltransferase subunit 2: weak evidence

Regulator gene: HTH-type transcriptional regulator
